C4 and CAM-carbon fixation (BRENDA pathway; reactions matched in BKMS-react)

- L-lactate dehydrogenase (EC 1.1.1.27) [Homo sapiens LDHAL6A, LDHAL6B, LDHA, LDHB, LDHC; Mus musculus Ldha, Ldhb, Ldhc; Bacillus subtilis subsp. subtilis str. 168 ldh]; D-lactate dehydrogenase (EC 1.1.1.28) [Escherichia coli K-12 ldhA]; malate dehydrogenase [NAD(P)+] (EC 1.1.1.299); L-2-hydroxycarboxylate dehydrogenase (NAD+) (EC 1.1.1.337); malate dehydrogenase (EC 1.1.1.37) [Homo sapiens MDH1, MDH2, PHGDH; Mus musculus Mdh1, Mdh2; Saccharomyces cerevisiae S288C MDH2, MDH1, MDH3; Escherichia coli K-12 mdh; Arabidopsis thaliana MDH1, MDH2, MDH3, At1g53240, At3g15020, At3g47520, PMDH1, PMDH2; Bacillus subtilis subsp. subtilis str. 168 mdh]; L-2-hydroxycarboxylate dehydrogenase [NAD(P)+] (EC 1.1.1.375); malate dehydrogenase (oxaloacetate-decarboxylating) (EC 1.1.1.38) [Homo sapiens ME2; Mus musculus Me2; Saccharomyces cerevisiae S288C MAE1; Escherichia coli K-12 maeA; Bacillus subtilis subsp. subtilis str. 168 mleA, maeA, malS]; hydroxypyruvate reductase (EC 1.1.1.81) [Homo sapiens GRHPR; Mus musculus Grhpr; Saccharomyces cerevisiae S288C GOR1; Escherichia coli K-12 ghrA, ghrB; Arabidopsis thaliana HPR2, HPR3]; malate dehydrogenase (NADP+) (EC 1.1.1.82) [Arabidopsis thaliana At5g58330]; 3-isopropylmalate dehydrogenase (EC 1.1.1.85) [Saccharomyces cerevisiae S288C LEU2; Escherichia coli K-12 leuB; Arabidopsis thaliana IMDH1, IMDH2, IMDH3; Bacillus subtilis subsp. subtilis str. 168 leuB]; phosphoglycerate dehydrogenase (EC 1.1.1.95) [Homo sapiens PHGDH; Mus musculus Phgdh; Saccharomyces cerevisiae S288C SER33, SER3; Escherichia coli K-12 serA; Arabidopsis thaliana PGDH1, PGDH2, PGDH3; Bacillus subtilis subsp. subtilis str. 168 serA]; diiodophenylpyruvate reductase (EC 1.1.1.96): (S)-malate + NAD+ = oxaloacetate + NADH + H+
   note: natural substrates
   ids: KEGG R00342; MetaCyc MALATE-DEH-RXN,RXN-10813_WOP; SABIO-RK 113; BRENDA BR29300,BS188027
- malate dehydrogenase (oxaloacetate-decarboxylating) (EC 1.1.1.38) [Homo sapiens ME2; Mus musculus Me2; Saccharomyces cerevisiae S288C MAE1; Escherichia coli K-12 maeA; Bacillus subtilis subsp. subtilis str. 168 mleA, maeA, malS]; malate dehydrogenase (decarboxylating) (EC 1.1.1.39) [Arabidopsis thaliana NAD-ME1, NAD-ME2]; malate dehydrogenase (oxaloacetate-decarboxylating) (NADP+) (EC 1.1.1.40) [Homo sapiens ME3, ME1; Mus musculus Me3, Me1; Escherichia coli K-12 maeB; Arabidopsis thaliana NADP-ME1, NADP-ME2, NADP-ME3, NADP-ME4; Bacillus subtilis subsp. subtilis str. 168 ytsJ]; 3-isopropylmalate dehydrogenase (EC 1.1.1.85) [Saccharomyces cerevisiae S288C LEU2; Escherichia coli K-12 leuB; Arabidopsis thaliana IMDH1, IMDH2, IMDH3; Bacillus subtilis subsp. subtilis str. 168 leuB]; meso-tartrate dehydrogenase (EC 1.3.1.7): (S)-malate + NAD+ = pyruvate + CO2 + NADH + H+
   note: natural substrates
   ids: KEGG R00214; MetaCyc 1.1.1.39-RXN,RXN-19748; SABIO-RK 141; BRENDA BR29301,BS188113
- malate dehydrogenase (oxaloacetate-decarboxylating) (EC 1.1.1.38) [Homo sapiens ME2; Mus musculus Me2; Saccharomyces cerevisiae S288C MAE1; Escherichia coli K-12 maeA; Bacillus subtilis subsp. subtilis str. 168 mleA, maeA, malS]; malate dehydrogenase (decarboxylating) (EC 1.1.1.39) [Arabidopsis thaliana NAD-ME1, NAD-ME2]; malate dehydrogenase (oxaloacetate-decarboxylating) (NADP+) (EC 1.1.1.40) [Homo sapiens ME3, ME1; Mus musculus Me3, Me1; Escherichia coli K-12 maeB; Arabidopsis thaliana NADP-ME1, NADP-ME2, NADP-ME3, NADP-ME4; Bacillus subtilis subsp. subtilis str. 168 ytsJ]; isocitrate dehydrogenase (NADP+) (EC 1.1.1.42) [Homo sapiens IDH1, IDH2; Mus musculus Idh1, Idh2; Saccharomyces cerevisiae S288C IDP2, IDP3, IDP1; Escherichia coli K-12 icd; Arabidopsis thaliana CICDH, At5g14590, ICDH; Bacillus subtilis subsp. subtilis str. 168 icd]; 3-isopropylmalate dehydrogenase (EC 1.1.1.85) [Saccharomyces cerevisiae S288C LEU2; Escherichia coli K-12 leuB; Arabidopsis thaliana IMDH1, IMDH2, IMDH3; Bacillus subtilis subsp. subtilis str. 168 leuB]: (S)-malate + NADP+ = pyruvate + CO2 + NADPH + H+
   note: natural substrates
   ids: KEGG R00216; MetaCyc MALIC-NADP-RXN; SABIO-RK 142; BRENDA BR29303,BS355850
- malate dehydrogenase [NAD(P)+] (EC 1.1.1.299); malate dehydrogenase (EC 1.1.1.37) [Homo sapiens MDH1, MDH2, PHGDH; Mus musculus Mdh1, Mdh2; Saccharomyces cerevisiae S288C MDH2, MDH1, MDH3; Escherichia coli K-12 mdh; Arabidopsis thaliana MDH1, MDH2, MDH3, At1g53240, At3g15020, At3g47520, PMDH1, PMDH2; Bacillus subtilis subsp. subtilis str. 168 mdh]; L-2-hydroxycarboxylate dehydrogenase [NAD(P)+] (EC 1.1.1.375); glyoxylate reductase (NADP+) (EC 1.1.1.79) [Homo sapiens GRHPR; Mus musculus Grhpr; Saccharomyces cerevisiae S288C GOR1; Escherichia coli K-12 ghrA, ghrB; Arabidopsis thaliana GLYR1, GLYR2, HPR2, HPR3]; hydroxypyruvate reductase (EC 1.1.1.81) [Homo sapiens GRHPR; Mus musculus Grhpr; Saccharomyces cerevisiae S288C GOR1; Escherichia coli K-12 ghrA, ghrB; Arabidopsis thaliana HPR2, HPR3]; malate dehydrogenase (NADP+) (EC 1.1.1.82) [Arabidopsis thaliana At5g58330]: (S)-malate + NADP+ = oxaloacetate + NADPH + H+
   note: natural substrates
   ids: KEGG R00343; MetaCyc MALATE-DEHYDROGENASE-NADP+-RXN,RXN-10813; SABIO-RK 143; BRENDA BR29342,BS188648
- aspartate transaminase (EC 2.6.1.1) [Homo sapiens GOT1L1, GOT1, GOT2; Mus musculus Got1l1, Got1, Got2; Saccharomyces cerevisiae S288C AAT2, AAT1; Escherichia coli K-12 aspC; Arabidopsis thaliana ASP1, ASP2, ASP3, ASP4, ASP5, PAT; Bacillus subtilis subsp. subtilis str. 168 aspB, yhdR]; alanine-oxo-acid transaminase (EC 2.6.1.12); alanine transaminase (EC 2.6.1.2) [Homo sapiens GPT, GPT2; Mus musculus Gpt, Gpt2; Saccharomyces cerevisiae S288C ALT1; Escherichia coli K-12 alaA, alaC; Arabidopsis thaliana ALAAT1, ALAAT2, GGAT1, GGAT2]; 2-aminoethylphosphonate-pyruvate transaminase (EC 2.6.1.37); 2-aminoadipate transaminase (EC 2.6.1.39) [Homo sapiens AADAT; Mus musculus Aadat; Saccharomyces cerevisiae S288C ARO8]; glycine transaminase (EC 2.6.1.4) [Homo sapiens AADAT; Mus musculus Aadat; Arabidopsis thaliana GGAT1, GGAT2]; branched-chain-amino-acid transaminase (EC 2.6.1.42) [Homo sapiens BCAT1, BCAT2; Mus musculus Bcat1, Bcat2; Saccharomyces cerevisiae S288C BAT1, BAT2; Escherichia coli K-12 ilvE; Arabidopsis thaliana BCAT1, BCAT2, BCAT3, BCAT5, BCAT6; Bacillus subtilis subsp. subtilis str. 168 ilvE, ilvK]; tyrosine transaminase (EC 2.6.1.5) [Homo sapiens TAT; Mus musculus Tat; Arabidopsis thaliana ISS1, TAT]; glutamate-prephenate aminotransferase (EC 2.6.1.79) [Arabidopsis thaliana PAT]: L-alanine + 2-oxoglutarate = pyruvate + L-glutamate
   note: natural substrates
   ids: KEGG R00258; MetaCyc ALANINE-AMINOTRANSFERASE-RXN,RXN-13698; SABIO-RK 763; BRENDA BR47397
- aspartate transaminase (EC 2.6.1.1) [Homo sapiens GOT1L1, GOT1, GOT2; Mus musculus Got1l1, Got1, Got2; Saccharomyces cerevisiae S288C AAT2, AAT1; Escherichia coli K-12 aspC; Arabidopsis thaliana ASP1, ASP2, ASP3, ASP4, ASP5, PAT; Bacillus subtilis subsp. subtilis str. 168 aspB, yhdR]; 4-aminobutyrate-2-oxoglutarate transaminase (EC 2.6.1.19) [Homo sapiens ABAT; Mus musculus Abat; Saccharomyces cerevisiae S288C UGA1; Escherichia coli K-12 gabT, puuE; Bacillus subtilis subsp. subtilis str. 168 gabT]; alanine transaminase (EC 2.6.1.2) [Homo sapiens GPT, GPT2; Mus musculus Gpt, Gpt2; Saccharomyces cerevisiae S288C ALT1; Escherichia coli K-12 alaA, alaC; Arabidopsis thaliana ALAAT1, ALAAT2, GGAT1, GGAT2]; 2-aminoadipate transaminase (EC 2.6.1.39) [Homo sapiens AADAT; Mus musculus Aadat; Saccharomyces cerevisiae S288C ARO8]; branched-chain-amino-acid transaminase (EC 2.6.1.42) [Homo sapiens BCAT1, BCAT2; Mus musculus Bcat1, Bcat2; Saccharomyces cerevisiae S288C BAT1, BAT2; Escherichia coli K-12 ilvE; Arabidopsis thaliana BCAT1, BCAT2, BCAT3, BCAT5, BCAT6; Bacillus subtilis subsp. subtilis str. 168 ilvE, ilvK]; tyrosine transaminase (EC 2.6.1.5) [Homo sapiens TAT; Mus musculus Tat; Arabidopsis thaliana ISS1, TAT]; aromatic-amino-acid transaminase (EC 2.6.1.57) [Saccharomyces cerevisiae S288C ARO8, ARO9; Escherichia coli K-12 tyrB]; cysteine-conjugate transaminase (EC 2.6.1.75); aspartate-prephenate aminotransferase (EC 2.6.1.78) [Arabidopsis thaliana PAT]; glutamate-prephenate aminotransferase (EC 2.6.1.79) [Arabidopsis thaliana PAT]: L-aspartate + 2-oxoglutarate = oxaloacetate + L-glutamate
   note: natural substrates
   ids: KEGG R00355; MetaCyc ASPAMINOTRANS-RXN,RXN-13697; SABIO-RK 825; BRENDA BR47671,BS377429
- phosphoenolpyruvate carboxylase (EC 4.1.1.31) [Escherichia coli K-12 ppc; Arabidopsis thaliana PPC1, PPC2, PPC3, PPC4]: Orthophosphate + Oxaloacetate <=> H2O + Phosphoenolpyruvate + CO2
   note: natural substrates
   ids: KEGG R00345; SABIO-RK 150; BRENDA BS1399
- phosphoenolpyruvate carboxylase (EC 4.1.1.31) [Escherichia coli K-12 ppc; Arabidopsis thaliana PPC1, PPC2, PPC3, PPC4]; phosphoenolpyruvate carboxykinase (diphosphate) (EC 4.1.1.38); phosphoenolpyruvate carboxykinase (ATP) (EC 4.1.1.49) [Saccharomyces cerevisiae S288C PCK1; Escherichia coli K-12 pckA; Arabidopsis thaliana PCK1, PCK2; Bacillus subtilis subsp. subtilis str. 168 pckA]: ATP + oxaloacetate = ADP + phosphoenolpyruvate + CO2
   note: natural substrates
   ids: KEGG R00341; MetaCyc PEPCARBOXYKIN-RXN; SABIO-RK 151; BRENDA BR308
- pyruvate kinase (EC 2.7.1.40) [Homo sapiens PKM, PKLR; Mus musculus Pkm, Pklr; Saccharomyces cerevisiae S288C CDC19, PYK2; Escherichia coli K-12 pykF, pykA; Arabidopsis thaliana At4g26390, PKP1, PKP2, PKP3, PKP4; Bacillus subtilis subsp. subtilis str. 168 pyk]: ATP + pyruvate = ADP + phosphoenolpyruvate
   note: natural substrates
   ids: KEGG R00200; MetaCyc PEPDEPHOS-RXN; SABIO-RK 9; BRENDA BR47778
- pyruvate, phosphate dikinase (EC 2.7.9.1) [Arabidopsis thaliana PPDK]: ATP + pyruvate + phosphate = AMP + phosphoenolpyruvate + diphosphate
   note: multi-step reaction; natural substrates, multi-step reaction
   ids: KEGG R00206; MetaCyc PYRUVATEORTHOPHOSPHATE-DIKINASE-RXN; SABIO-RK 147; BRENDA BR48096
Gene names in square brackets are Swiss-Prot proteins with that EC number.